Pathway: biotin biosynthesis
Organism: Lysinibacillus sphaericus (strain C3-41)

Class: Cofactor biosynthesis

Sub-pathway: biotin from 7,8-diaminononanoate
Step 1 of 2: ATP-dependent dethiobiotin synthetase BioD, gene bioD (Bsph_3470), UniProt B1HRT5, EC 6.3.3.3
  (7R,8S)-7,8-diammoniononanoate + CO2 + ATP = (4R,5S)-dethiobiotin + ADP + phosphate + 3 H(+) [RHEA:15805]
  Cofactors: Mg(2+)
  Location: Cytoplasm
  Function: Catalyzes a mechanistically unusual reaction, the ATP-dependent insertion of CO2 between the N7 and N8 nitrogen atoms of 7,8-diaminopelargonic acid (DAPA, also called 7,8-diammoniononanoate) to form a ureido ring.
  Evidence for the pathway: by sequence model
Step 2 of 2: Biotin synthase, gene bioB (Bsph_3466), UniProt B1HRT3, EC 2.8.1.6
  (4R,5S)-dethiobiotin + (sulfur carrier)-SH + 2 reduced [2Fe-2S]-[ferredoxin] + 2 S-adenosyl-L-methionine = (sulfur carrier)-H + biotin + 2 5'-deoxyadenosine + 2 L-methionine + 2 oxidized [2Fe-2S]-[ferredoxin] [RHEA:22060]
  Cofactors: [4Fe-4S] cluster, [2Fe-2S] cluster
  Function: Catalyzes the conversion of dethiobiotin (DTB) to biotin by the insertion of a sulfur atom into dethiobiotin via a radical-based mechanism.
  Evidence for the pathway: by sequence model
